A KEGG ortholog group

Pathways:
* Ras signaling pathway (map04014)

The ortholog described above: RAS protein activator-like 2
KEGG ortholog K17633
Symbol: RASAL2

Genes in model organisms:
* Homo sapiens (human): RASAL2
* Mus musculus (house mouse): Rasal2
* Drosophila melanogaster (fruit fly): raskol
* Rattus norvegicus (rat): Rasal2
* Danio rerio (zebrafish): rasal2

Cross-references:
* GO: 0005096

References:
* Kupzig S et al. Studying the spatial and temporal regulation of Ras GTPase-activating proteins. Methods Enzymol 407:64-82 (2006) PMID:16757315
